Pathway figure: Updated model of biogenic retrograde signals
Paper: Another gun Dismantled: ABSCISIC ACID INSENSITIVE4 Is Not a Target of Retrograde Signaling. Amna Mhamdi, et al. Plant Physiol. 2019 Jan;179(1):13-14. PMC6324221, Figure 1
Automatic matches of the figure's words to Homo sapiens gene names (unchecked): CRY1

Caption: Updated model of biogenic retrograde signals. The current model omits ABI4 and PTM and highlights different GUN proteins and intermediates derived from the tetrapyrrole biosynthesis pathway. GUN1 is believed to be a signal integrator. GUN6 (FERROCHELATASE1), GUN2 (HEME OXYGENASE1), and GUN3 (PHYTOCHROMOBILIN SYNTHASE) are involved in the heme branch of tetrapyrrole biosynthesis. GUN5 (SUBUNIT OF MG-CHELATASE) and GUN4 (a porphyrin-binding protein that enhances the activity of MG-CHELATASE) are involved in the biosynthesis of Mg-protoporphyrin IX. Tetrapyrrole intermediates such as Mg-protoporphyrin IX and heme are suggested to be exported from plastids to the nucleus and to act as regulators of PhANGs. The transport mechanism involved in signaling remains unknown, and nuclear targets of retrograde signals, although via unknown mechanisms, are the transcription factors GOLDEN-LIKE1 (GLK1), GLK2, ELONGATED HYPOCOTYL5 (HY5), and the blue-light receptor CRYPTOCHROME1 (CRY1).
